Organism: Homo sapiens

Steps in order:

Reaction 1: TRAF3 binds to TRIF:activated TLR3 complex
Tumor necrosis factor (TNF) receptor associated factor 3 (TRAF3) is a ubiquitin ligase recruited to both MYD88- and TRIF-assembled signalling complexes (Hacker H et al., 2006). However, TRAF3 controls the production of interferon and proinflammatory cytokines in different ways (Tseng PH et al., 2010). Positive or negative type of regulation is dictated by TRAF3 subcellular distribution and its mode of ubiquitination. Thus, TRIF-mediated signaling initiated on endosomes triggers TRAF3 self-ubiquitination through noncanonical (K63-linked) polyubiquitination, which is essential for activation of IRF3/7 and the interferon response. In contrast, during MyD88-dependent signaling initiated from plasma membrane TRAF3 functions as a negative regulator of inflammatory cytokines and mitogen-activated protein kinases (MAPKs), unless it undergoes degradative (K48-linked) polyubiquitination mediated by TRAF6 and a pair of the ubiquitin ligases cIAP1 and cIAP2. The degradation of TRAF3 is essential for MAPK activation via TAK1 and MEKK1 (Tseng PH et al., 2010).
Reaction: 2 TRAF3 [cytosol] + viral dsRNA:TLR3:TRIF [endosome membrane] → TRAF3:TRIF:activated TLR3 [endosome membrane]
Where:
  viral dsRNA:TLR3:TRIF = complex of 2 TICAM1, viral dsRNA :TLR3
  viral dsRNA :TLR3 = complex of TLR3 ligand, 2 TLR3
  TLR3 ligand = any of Rotavirus dsRNA, HSV1 dsRNA intermediate form, HCV dsRNA intermediate form, HBV dsRNA intermediate form, FLUAV dsRNA Stranded
  TRAF3:TRIF:activated TLR3 = complex of 2 TRAF3, viral dsRNA:TLR3:TRIF
PMID: 16306937, 16306936, 19898473
Follows, from another pathway: Viral dsRNA:TLR3 recruits TRIF (TICAM1)
Followed by: step 2

Reaction 2: Auto-ubiquitination of TRAF3 within activated TLR3 complex
TRIF(TICAM1) signaling activates TRAF3 self-mediated polyubiquitination trough Lys-63 of ubiquitin. The ubiquitinated TRAF3 in turn activates the interferon response (Tseng PH et al. 2010).
Reaction: ubiquitin [cytosol] + TRAF3:TRIF:activated TLR3 [endosome membrane] → K63polyUb-TRAF3:TRIF:activated TLR3 [endosome membrane]
Enzyme or catalyst: TRAF3:TRIF:activated TLR3 [endosome membrane], ubiquitin-protein transferase activity (active unit: TRAF3) (EC 6.3.2.19)
Where:
  ubiquitin = any of RPS27A(1-76), UBA52(1-76), UBB(1-76), UBB(77-152), UBB(153-228), UBC(1-76), UBC(77-152), UBC(153-228), UBC(229-304), UBC(305-380), UBC(381-456), UBC(457-532), UBC(533-608), UBC(609-684)
  K63polyUb-TRAF3:TRIF:activated TLR3 = complex of 2 K63polyUb-TRAF3, viral dsRNA:TLR3:TRIF
  K63polyUb-TRAF3: with ubiquitinylated lysine
PMID: 19898473
Followed by: step 3

Reaction 3: TANK binds K63-poly-Ub-TRAF3:TICAM1:activated TLR3
TRAF family member-associated NFkB activator (TANK or ITRAF) is a TRAF-binding protein that has been implicated in RLR, TNFR and IL-1R/TLR signaling pathways in mammals (Rothe M et a.l 1996; Pomerantz JL and Baltimore D 1999; Li C et al. 2002; Guo B and Cheng G 2007; Konno H 2009). TANK was shown to interact with TBK1, IKK epsilon, IPS-1, TRIF (TICAM1), IRF3 and is thought to be a part of the TRAF3-containing complex (Pomerantz JL and Baltimore D 1999; Guo B and Cheng G 2007; Gatot JC et al. 2007). Upon microbe stimulation TANK is believed to induce IRF-dependent type I IFN production in mammalian cells by linking kinase TBK1 or IKK epsilon with upstream mediators TRAF3/6 (Guo B and Cheng G 2007; Gatot JC et al. 2007). In addition, TANK is thought to act synergistically with IKK epsilon or TBK1 to link them to IKK complex via interaction with NEMO (IKK gamma), where TBK1/IKK epsilon may modulate NFkB activation (Chariot A et al. 2002). TANK influence on NFkB activation was found to occur via either positive or negative regulation (Guo B and Cheng G 2007, Konno H et al. 2009; Pomerantz JL and Baltimore D 1999; Kawagoe T et al. 2009).
Two other adaptor proteins NAK-associated protein 1 (NAP1) and SINTBAD (not shown here) have been implicated in TBK1/IKKepsilon-mediated activation of IRF3 (Sasai M et al. 2005; Ryzhakov G and Randow F 2007). Structural and functional studies showed that TANK, NAP1 and SINTBAD share a common region which mediates association with the coiled-coil 2 in TBK1 (Ryzhakov G and Randow F 2007; Goncalves A et al. 2011; Larabi A et al. 2013; Tu D et al. 2013). TANK, NAP1 and SINTBAD were found to compete for TBK1 binding (Ryzhakov G and Randow F 2007; Goncalves A et al. 2011), TBK1 is thought to form alternative complexes with each adaptor TANK, NAP1 or SINTBAD, rather than a single large multiprotein complex containing all three adaptors (Goncalves A et al. 2011; Larabi A et al. 2013).
Reaction: 2 TANK [cytosol] + K63polyUb-TRAF3:TRIF:activated TLR3 [endosome membrane] → TANK:K63-poly-Ub-TRAF3:TRIF:activated TLR3 [endosome membrane]
Where:
  TANK:K63-poly-Ub-TRAF3:TRIF:activated TLR3 = complex of 2 TANK, K63polyUb-TRAF3:TRIF:activated TLR3
PMID: 12005438, 17047224, 17823124, 23453972, 10581243, 23453971, 17568778, 21931631, 15611223, 19668221, 17327220, 8710854, 19479062, 12133833
Followed by: step 4

Reaction 4: TANK is ubiquitinated within TANK:K63polyUb-TRAF3:TICAM1:activated TLR3
Upon stimulation by pathogen-associated inflammatory signals TANK associates with TRAF3 which may result in K63-linked ubiquitination of TANK (Gatot JC et al. 2007). How the ubiquitination of TANK contributes to the activation of TBK1 and/or IKKepsilon remains unclear.
Reaction: TANK:K63-poly-Ub-TRAF3:TRIF:activated TLR3 [endosome membrane] + ubiquitin [cytosol] → K63pUb-TANK:K63pUb-TRAF3:TRIF:activated TLR3 [endosome membrane]
Where:
  K63pUb-TANK:K63pUb-TRAF3:TRIF:activated TLR3 = complex of 2 K63polyUb-TANK, K63polyUb-TRAF3:TRIF:activated TLR3
  K63polyUb-TANK: with ubiquitinylated lysine
PMID: 17047224, 17823124
Followed by: step 7, step 5

Reaction 5: IKKε (IKBKE) binds K63-pUb-TANK:K63-pUb-TRAF3:TRIF:activated TLR3
Pathogen-induced inflammatory signaling pathways lead to the activation of inhibitor of kappaB kinase epsilon (IKKε, IKBKE) and its close homolog TANK-binding kinase 1 (TBK1). Both TBK1 and IKKε (IKBKE) are serine/threonine kinases, which induce type I interferon production and modulate nuclear factor kappa-B (NF-kappa-B) signaling (Fitzgerald KA et al., 2003; Hemmi H et al., 2004; Taft J et al., 2021; Wegner J et al., 2023).
This Reactome event shows recruitment of IKKε (IKBKE) to the activated TLR3 complex, followed by homodimerization of IKKε (Zhou AY et al., 2013; Nakatsu Y et al., 2014).
Both TBK1 and IKKε (IKBKE) are regulated through similar activation mechanisms involving phosphorylation and ubiquitination (Ikeda F et al., 2007; Tu D et al., 2013; Zhou AY et al., 2013). Structural studies of TBK1 reveal a dimeric assembly that is mediated by several interfaces involving an N-terminal kinase domain (KD), a ubiquitin-like domain (ULD), and an alpha-helical scaffold dimerization domain (SDD) of TBK1 (Larabi A et al., 2013; Tu D et al., 2013). Although there is no structural data on dimerization of IKKε (IKBKE), the dimer contacts are conserved in IKBKE and TBK1 (Tu D et al., 2013). The C-terminal region of IKKε contributes to the dimer formation (Nakatsu Y et al., 2014).
Activated IKKε (IKBKE) and TBK1 phosphorylate interferon (IFN) regulatory factor 3 (IRF3) and IRF7 leading to type I interferon (IFN) production (Fitzgerald KA et al., 2003; Hemmi H et al., 2004; Hacker H & Karin M 2006; Taft J et al., 2021; Wegner J et al., 2023). IKKε and TBK1 exhibit functional redundancy with the ability to compensate for each other's functions (Fitzgerald KA et al., 2003; Taft J et al., 2021; Wegner J et al., 2023). For instance, TBK1 has been shown to downregulate the protein expression of IKKε (IKBKE) in human myeloid cells and increased IKKε expression compensated for the loss of TBK1 ensuring efficient type I IFN responses in conditions of TBK1 deficiency (Wegner J et al., 2023). These findings are supported by studies using genetically modified mice (Eren RO et al., 2024).
Reaction: 2 IKBKE [cytosol] + K63pUb-TANK:K63pUb-TRAF3:TRIF:activated TLR3 [endosome membrane] → IKBKE:K63pUb-TANK:K63pUb-TRAF3:TICAM1:TLR3:viral dsRNA [endosome membrane]
Where:
  IKBKE:K63pUb-TANK:K63pUb-TRAF3:TICAM1:TLR3:viral dsRNA = complex of 2 IKBKE, K63pUb-TANK:K63pUb-TRAF3:TRIF:activated TLR3
PMID: 34363755, 23453969, 24722368, 17047224, 17599067, 36936901, 15210742, 12692549, 23453972, 23453971, 38167258
Followed by: step 6
Leads on, in another pathway, to: IKKε (IKBKE) is ubiquitinated within the activated TLR3 complex

Reaction 6: IKKε (IKBKE) is phosphorylated within the activated TLR3 complex
Inhibitor of kappaB kinase epsilon (IKKε, IKBKE) and its close homolog TANK-binding kinase I (TBK1) are activated downstream of pattern-recognition receptor activation upon infection (Fitzgerald KA et al., 2003; Hemmi H et al., 2004; Hacker H & Karin M 2006; Taft J et al., 2021; Wegner J et al., 2023). Activity of IKKε (IKBKE), like that of TBK1, is regulated by the phosphorylation of a serine residue 172 (S172) within the activation loop of the N-terminal kinase domain (KD) (Clark et al., 2009). The activation of IKKε, like TBK1, may occur through autophosphorylation or via activity of a distinct protein kinase (Clark et al., 2009).
Structural studies of TBK1 reveal a dimeric assembly which is mediated by several interfaces involving the N-terminal KD, a ubiquitin-like domain (ULD), and an alpha-helical scaffold dimerization domain (SDD) of TBK1, thus supporting a model of trans-autophosphorylation (Larabi A et al., 2013; Tu D et al., 2013). IKKε forms homodimers upon co-expression of tagged monomers in human embryonic kidney 293 (HEK293) cells (Nakatsu Y et al., 2014). The ULDs of TBK1 and IKKε are involved in the control of kinase activation, substrate presentation, and downstream signaling (Ikeda F et al., 2007; Tu D et al., 2013). Upon activation, IKKε (IKBKE) is modified by K63-linked polyubiquitination on lysines 30 and 401 (Zhou AY et al. 2013). The ubiquitination sites and dimer contacts are conserved in IKKε and TBK1 (Tu D et al., 2013; Zhou AY et al., 2013). These findings suggest that both IKKε and TBK1 are regulated through similar activation mechanisms involving dimerization, phosphorylation, and ubiquitination. Activated IKKε (IKBKE) and TBK1 phosphorylate interferon (IFN) regulatory factor 3 (IRF3) and IRF7 leading to IFN production (Fitzgerald KA et al., 2003; Hemmi H et al., 2004; Hacker H & Karin M 2006; Taft J et al., 2021; Wegner J et al., 2023).
In this Reactome reaction, IKKε (IKBKE) is trans-autophosphorylated at S172 within the activated TLR3 complex.
Reaction: 2 ATP [cytosol] + IKBKE:K63pUb-TANK:K63pUb-TRAF3:TICAM1:TLR3:viral dsRNA [endosome membrane] → 2 ADP [cytosol] + p-S172-IKBKE:K63pUb-TANK:K63pUb-TRAF3:TICAM1:TLR3:viral dsRNA [endosome membrane]
Where:
  p-S172-IKBKE:K63pUb-TANK:K63pUb-TRAF3:TICAM1:TLR3:viral dsRNA = complex of p-S172-IKBKE homodimer, K63pUb-TANK:K63pUb-TRAF3:TRIF:activated TLR3
  p-S172-IKBKE homodimer = complex of 2 p-S172-IKBKE
  p-S172-IKBKE: with O-phospho-L-serine at 172
PMID: 34363755, 23453969, 24722368, 17047224, 17599067, 36936901, 15210742, 12692549, 23453972, 23453971, 19307177
Followed by: step 9

Reaction 7: TBK1 binds K63-pUb-TANK:K63-pUb-TRAF3:TRIF:activated TLR3
Upon stimulation by pathogen-associated inflammatory signals, TANK-binding kinase 1 (TBK1) and its close homolog, inhibitor of kappaB kinase epsilon (IKKε, IKBKE), induce type I interferon (IFN) expression and modulate nuclear factor-kappa-B (NF-kappa-B) signaling (Fitzgerald KA et al., 2003; Hemmi H et al., 2004; Taft J et al., 2021; Wegner J et al., 2023).
This Reactome event shows recruitment of TBK1 to the activated Toll-like receptor 3 (TLR3) complex.
TBK1 and IKKε (IKBKE) are found to interact with scaffold proteins TANK (TRAF family member associated NF-kappa-B activator), NAP1 (NAK-associated protein 1), and SINTBAD (similar to NAP1 TBK1 adaptor), which connect TBK1 and IKKε to pathogen-activated signaling complexes such as TLR3 (Pomerantz JL and Baltimore D 1999; Guo B and Cheng G 2007; Gatot JC et al., 2007; Ryzhakov G and Randow F 2007; Goncalves A et al., 2011). In addition, studies demonstrate an essential role for the E3 ubiquitin ligase TRAF3 in the activation of TBK1 (Oganesyan G et al., 2006; Hacker H et al 2006). Further, structural studies of TBK1 revealed a dimeric assembly that is mediated by several interfaces involving an N-terminal kinase domain (KD), a ubiquitin-like domain (ULD), and an alpha-helical scaffold dimerization domain (SDD) of TBK1 (Larabi A et al., 2013; Tu D et al., 2013). The ULDs of TBK1 and IKKε are involved in the control of kinase activation, substrate presentation, and downstream signaling (Ikeda F et al., 2007; Tu D et al., 2013). TBK1 dimer is a subject to K63-linked polyubiquitination on lysines 30 and 401 (Tu D et al., 2013). Activation of TBK1 rearranges the KD into an active conformation while maintaining the overall dimer conformation (Larabi A et al., 2013). The ubiquitination sites and dimer contacts are conserved in the close homolog IKKε (IKBKE) (Tu D et al., 2013). The activation of TBK1 and IKKε may occur through autophosphorylation or via activity of a distinct protein kinase (Clark et al., 2009).
Reaction: 2 TBK1 [cytosol] + K63pUb-TANK:K63pUb-TRAF3:TRIF:activated TLR3 [endosome membrane] → TBK1:K63polyUb-TANK:K63polyUb-TRAF3:TRIF:activated TLR3 [endosome membrane]
Where:
  TBK1:K63polyUb-TANK:K63polyUb-TRAF3:TRIF:activated TLR3 = complex of 2 TBK1, K63pUb-TANK:K63pUb-TRAF3:TRIF:activated TLR3
PMID: 17047224, 17823124, 23453972, 10581243, 23453971, 17568778, 21931631, 17599067, 17327220, 15210742, 12692549, 19307177, 16306936
Followed by: step 8
Leads on, in another pathway, to: TBK1 is ubiquitinated within the activated TLR3 complex; OPTN binds TBK1 within the activated TLR3 complex

Reaction 8: TBK1 is phosphorylated within the activated TLR3 complex
TANK-binding kinase I (TBK1) and its close homolog inhibitor of kappaB kinase epsilon (IKKε or IKBKE) are serine/threonine protein kinases, that are activated by pattern-recognition receptors upon infection. Activity of both TBK1 and IKKε (IKBKE) is regulated by the phosphorylation of a serine residue 172 (S172) within the activation loop of the N-terminal kinase domain (KD) (Clark et al., 2009). The activation of TBK1 and IKKε may occur through autophosphorylation or via activity of a distinct protein kinase (Clark et al., 2009). Structural studies of TBK1 reveal a dimeric assembly which is mediated by several interfaces involving an N-terminal KD, a ubiquitin-like domain (ULD), and an alpha-helical scaffold dimerization domain (SDD) of TBK1 thus supporting a model of trans-autophosphorylation (Larabi A et al., 2013; Tu D et al., 2013). The ULD of TBK1 (and IKKε) is involved in the control of kinase activation, substrate presentation and downstream signaling (Ikeda F et al., 2007; Tu D et al., 2013). Upon activation, TBK1 is modified by K63-linked polyubiquitination on lysines 30 (K30) and K401 (Tu D et al., 2013). Ubiquitination of TBK1 leads to conformational changes that facilitate activation of the N-terminal KD while maintaining the overall dimer conformation (Larabi A et al., 2013). The ubiquitination and phosphorylation sites, as well as dimer contacts, are conserved in the close homolog IKKε (IKBKE) suggesting that both kinases are regulated through similar activation mechanisms (Tu D et al., 2013; Zhou AY et al., 2013). Activated TBK1 then phosphorylates IRF3 and IRF7.
TBK1, K63‑polyubiquitinated on K30 and K401, interacts with ubiquitin-binding adaptor protein optineurin (OPTN), which regulates the activity of TBK1 (Pourcelot M et al., 2016).
This Reactome event shows TBK1 phosphorylation within the activated TLR3 complex.
Reaction: TBK1:K63polyUb-TANK:K63polyUb-TRAF3:TRIF:activated TLR3 [endosome membrane] + 2 ATP [cytosol] → 2 ADP [cytosol] + p-S172-TBK1:K63polyUb-TANK:K63polyUb-TRAF3:TRIF:activated TLR3 [endosome membrane]
Activated by: OPTN:TBK1:K63polyUb-TANK:K63polyUb-TRAF3:TRIF:activated TLR3 [endosome membrane] (active unit: OPTN)
Where:
  p-S172-TBK1:K63polyUb-TANK:K63polyUb-TRAF3:TRIF:activated TLR3 = complex of p-S172-TBK1 homodimer, K63pUb-TANK:K63pUb-TRAF3:TRIF:activated TLR3
  p-S172-TBK1 homodimer = complex of 2 p-S172-TBK1
  p-S172-TBK1: with O-phospho-L-serine at 172
  OPTN:TBK1:K63polyUb-TANK:K63polyUb-TRAF3:TRIF:activated TLR3 = complex of TBK1:K63polyUb-TANK:K63polyUb-TRAF3:TRIF:activated TLR3, OPTN
PMID: 23453969, 17047224, 17599067, 27538435, 15210742, 12692549, 23453972, 23453971, 19307177
Followed by: step 9

Reaction 9: IRF3/IRF7 recruitment to p-TBK1/p-IKK epsilon bound to the activated TLR3
Two members of the interferon regulatory factor (IRF) family IRF3 and IRF7 are the major modulators of IFN gene expression (Hemmi H et al. 2004). Activation of IRF3 and IRF7, which is mediated by TBK1/IKK protein kinases, promotes IFN gene expression and the production of IFN developing an effective antiviral immune response (Hemmi H et al. 2004).
Irf-3 deficient mice were found to be more vulnerable to virus infection. Mouse cells defective in IRF3 and IRF7 expression totally fail to induce IFN genes in response to viral infection. It was shown on mice and mouse cells that both IRF3 and IRF7 have non redundant and distinct roles (Sato M et al. 2000). IRF3 is expressed at a basal level in normally growing cells and is a major factor in the early induction phase of IFN-alpha/beta production, while the IRF7 gene expression is induced upon IFNs stimulation and IRF7 is involved in the late induction phase.
SH2-containing protein tyrosine phosphatase 2 (SHP-2) has been shown to inhibit the TRIF-dependent production of proinflammatory cytokines and type I interferon in LPS or poly(I-C)-stimulated mouse peritoneal macrophages. SHP-2 overexpression also inhibited TRIF-induced IFN-luciferase reporter gene expression in human embryonic kidney HEK293 cells. Experiments with truncated SHP-2 or truncated TBK1 mutants revealed that C-terminal domain of SHP-2 associates with N-terminal domain of TBK1 when coexpressed in HEK293 cells. Furthermore, SHP-2 is thought to prevent TBK1-mediated downstream substrate phosphorylation in tyrosine phosphatase activity independent manner by binding to kinase domain of TBK1 (An H et al. 2006).
Reaction: activated TLR3:TRIF:K63polyUb-TRAF3:K63polyUb-TANK:p-TBK1/p-IKBKE [endosome membrane] + 2 IRF3,IRF7 [cytosol] → activated TLR3:TRIF:K63polyUb-TRAF3:K63polyUb-TANK:p-TBK1/p-IKBKE:IRF3/IRF7 [endosome membrane]
Where:
  activated TLR3:TRIF:K63polyUb-TRAF3:K63polyUb-TANK:p-TBK1/p-IKBKE = complex of activated TBK1, IKBKE homodimers, K63pUb-TANK:K63pUb-TRAF3:TRIF:activated TLR3
  activated TBK1, IKBKE homodimers = any of p-S172-IKBKE homodimer, p-S172-TBK1 homodimer
  IRF3,IRF7 = any of IRF3, IRF7
  activated TLR3:TRIF:K63polyUb-TRAF3:K63polyUb-TANK:p-TBK1/p-IKBKE:IRF3/IRF7 = complex of activated TLR3:TRIF:K63polyUb-TRAF3:K63polyUb-TANK:p-TBK1/p-IKBKE, 2 IRF3,IRF7
PMID: 14703513, 17157040, 15210742, 11070172, 9566918
Followed by: step 10

Reaction 10: Phosphorylation of IRF-3/IRF7 and their release from the activated TLR3 complex
Human IRF3 is activated through a two step phosphorylation in the C-terminal domain mediated by TBK1 and/or IKKi. It requires Ser386 and/or Ser385 (site 1) and a cluster of serine/threonine residues between Ser396 and Ser405 (site 2) (Panne et al. 2007). Phosphorylated residues at site 2 alleviate autoinhibition to allow interaction with CBP (CREB-binding protein) and facilitate phosphorylation at site 1. Phosphorylation at site 1 is required for IRF3 dimerization.
IRF3 and IRF7 transcription factors possess distinct structural characteristics; IRF7 is phosphorylated on Ser477 and Ser479 residues (Lin R et al. 2000). TRAF6 mediated ubiquitination of IRF7 is also required and essential for IRF7 phosphorylation and activation. The K-63 linked ubiquitination occurs on the last three C-terminal lysine sites (positions 444, 446, and 452) of human IRF7 independently of its C-terminal functional phosphorylation sites.(Ning et al. 2008).
Reaction: activated TLR3:TRIF:K63polyUb-TRAF3:K63polyUb-TANK:p-TBK1/p-IKBKE:IRF3/IRF7 [endosome membrane] + 6 ATP [cytosol] → activated TLR3:TRIF:K63polyUb-TRAF3:K63polyUb-TANK:p-TBK1/p-IKBKE [endosome membrane] + 6 ADP [cytosol] + 2 phosphorylated IRF3/IRF7 [cytosol]
Enzyme or catalyst: activated TLR3:TRIF:K63polyUb-TRAF3:K63polyUb-TANK:p-TBK1/p-IKBKE:IRF3/IRF7 [endosome membrane], protein serine/threonine kinase activity (EC 2.7.11.-)
Where:
  phosphorylated IRF3/IRF7 = any of p-T,4S-IRF3, p-S477,479-IRF7
  p-T,4S-IRF3: with O-phospho-L-serine at 396, O-phospho-L-serine at 398, O-phospho-L-serine at 402, O-phospho-L-serine at 405, O-phospho-L-threonine at 404
  p-S477,479-IRF7: with O-phospho-L-serine at 477, O-phospho-L-serine at 479
PMID: 18710948, 17526488, 14703513, 10893229, 12692549

Reaction 11: Dimerization of phosphorylated IRF3/IRF7
Phosphorylation results in IRF-3 dimerization and removal of an autoinhibitory structure to allow interaction with the coactivators CBP/p300.
Reaction: 2 phosphorylated IRF3/IRF7 → phosphorylated IRF3 and/or IRF7 dimer
Takes place in: cytosol
Where:
  phosphorylated IRF3 and/or IRF7 dimer = any of p-2S-IRF7:p-2S-IRF7, IRF3:IRF3 phosphorylated
  p-2S-IRF7:p-2S-IRF7 = complex of 2 p-S477,479-IRF7
  IRF3:IRF3 phosphorylated = complex of 2 p-T,4S-IRF3
PMID: 14555995, 12692549
Follows, from another pathway: Phosphorylation of IRF-3/IRF7 and their release from the activated TLR complex; Phosphorylation and release of IRF3/IRF7
Followed by: step 12

Reaction 12: Dimerized phospho-IRF3/IRF7 is transported to the nucleus
IRF3-P:IRF3-P' is translocated from cytosol to nucleoplasm.
Reaction: phosphorylated IRF3 and/or IRF7 dimer [cytosol] → phosphorylated IRF3 and/or IRF7 dimer [nucleoplasm]
PMID: 12692549

Members (sub-pathways included) (13): IKBKE, IRF3, IRF7, OPTN, RPS27A, TANK, TBK1, TICAM1, TLR3, TRAF3, UBA52, UBB, UBC

These steps make up the pathway: TICAM1-dependent activation of IRF3/IRF7
Reactome R-HSA-9013973; GO: TRIF-dependent toll-like receptor signaling pathway (GO:0035666)

Part of: Toll Like Receptor 3 (TLR3) Cascade
Contains the pathways:
- Regulation of TBK1, IKKε-mediated activation of IRF3, IRF7 upon TLR3 ligation

Cell stimulation with viral double-stranded (ds) RNA and bacterial lipopolysaccharide (LPS) activate Toll-like receptors 3 (TLR3) and TLR4, respectively, triggering the activation the activation of two IKK-related serine/threonine kinases, TANK-binding kinase 1 (TBK1) and IκB kinase ε (IKKε, IKBKE) which directly phosphorylate interferon regulatory factor 3 (IRF3) and IRF7 promoting their dimerization and translocation into the nucleus. Although both kinases show structural and functional similarities, it seems that TBK1 and IKBKE differ in their regulation of downstream signaling events of TLR3/TLR4.
IRF3 activation and interferon β (IFNβ) production by poly(I:C), a synthetic analog of dsRNA, are decreased in TBK1-deficient mouse fibroblasts, whereas normal activation was observed in the IKBKE-deficient fibroblasts. However, in double-deficient mouse fibroblasts, the activation of IRF3 is completely abolished, suggesting a partially redundant functions of TBK1 and IKKε (IKBKE) (Hemmi H et al., 2004).
The poly(I:C)-induced phosphorylation of TBK1 and IRF3 was abolished in TRIF (TICAM1)-knockout human keratinocyte HACAT cells (Bakshi S et al., 2017). TICAM1 is utilized as an adaptor protein by TLR3 and TLR4 (Yamamoto M et al., 2003).
TLR3 recruits and activates PI3 kinase (PI3K), which activates the downstream kinase, Akt, leading to full phosphorylation and activation of IRF3 (Sarkar SN et al., 2004). When PI3K is not recruited to TLR3 or its activity is blocked, IRF3 is only partially phosphorylated and fails to bind the promoter of the target gene (Sarkar SN et al., 2004).
PMID: 15502848, 17332413, 15210742, 14679297, 12855817, 28159912